Thiamine diphosphate biosynthesis in Lactiplantibacillus plantarum (strain ATCC BAA-793 / NCIMB 8826 / WCFS1) (Lactobacillus plantarum)

Class: Cofactor biosynthesis

Member: Probable tRNA sulfurtransferase, gene thiI (lp_2325), UniProt Q88UX4, EC 2.8.1.4
  [ThiI sulfur-carrier protein]-S-sulfanyl-L-cysteine + a uridine in tRNA + 2 reduced [2Fe-2S]-[ferredoxin] + ATP + H(+) = [ThiI sulfur-carrier protein]-L-cysteine + a 4-thiouridine in tRNA + 2 oxidized [2Fe-2S]-[ferredoxin] + AMP + diphosphate [RHEA:24176]
  [ThiS sulfur-carrier protein]-C-terminal Gly-Gly-AMP + S-sulfanyl-L-cysteinyl-[cysteine desulfurase] + AH2 = [ThiS sulfur-carrier protein]-C-terminal-Gly-aminoethanethioate + L-cysteinyl-[cysteine desulfurase] + A + AMP + 2 H(+) [RHEA:43340]
  Location: Cytoplasm
  Function: Catalyzes the ATP-dependent transfer of a sulfur to tRNA to produce 4-thiouridine in position 8 of tRNAs, which functions as a near-UV photosensor. Also catalyzes the transfer of sulfur to the sulfur carrier protein ThiS, forming ThiS-thiocarboxylate. This is a step in the synthesis of thiazole, in the thiamine biosynthesis pathway. The sulfur is donated as persulfide by IscS.
  Evidence for the pathway: by sequence model

Sub-pathway: 4-methyl-5-(2-phosphoethyl)-thiazole from 5-(2-hydroxyethyl)-4-methylthiazole
Step 1 of 1: Hydroxyethylthiazole kinase, gene thiM (lp_0113), UniProt Q890C2, EC 2.7.1.50
  5-(2-hydroxyethyl)-4-methylthiazole + ATP = 4-methyl-5-(2-phosphooxyethyl)-thiazole + ADP + H(+) [RHEA:24212]
  Cofactors: Mg(2+)
  Function: Catalyzes the phosphorylation of the hydroxyl group of 4-methyl-5-beta-hydroxyethylthiazole (THZ).
  Evidence for the pathway: by sequence model

Sub-pathway: thiamine phosphate from 4-amino-2-methyl-5-diphosphomethylpyrimidine and 4-methyl-5-(2-phosphoethyl)-thiazole
Step 1 of 1: Thiamine-phosphate synthase, gene thiE (lp_0115), UniProt Q890C0, EC 2.5.1.3
  2-[(2R,5Z)-2-carboxy-4-methylthiazol-5(2H)-ylidene]ethyl phosphate + 4-amino-2-methyl-5-(diphosphooxymethyl)pyrimidine + 2 H(+) = thiamine phosphate + CO2 + diphosphate [RHEA:47844]
  2-(2-carboxy-4-methylthiazol-5-yl)ethyl phosphate + 4-amino-2-methyl-5-(diphosphooxymethyl)pyrimidine + 2 H(+) = thiamine phosphate + CO2 + diphosphate [RHEA:47848]
  4-methyl-5-(2-phosphooxyethyl)-thiazole + 4-amino-2-methyl-5-(diphosphooxymethyl)pyrimidine + H(+) = thiamine phosphate + diphosphate [RHEA:22328]
  Cofactors: Mg(2+)
  Evidence for the pathway: by sequence model
